Glycine biosynthesis in Histophilus somni (strain 2336) (Haemophilus somnus)

Class: Amino-acid biosynthesis

Sub-pathway: glycine from L-serine
Step 1 of 1: Serine hydroxymethyltransferase, gene glyA (HSM_0382), UniProt B0UWS8, EC 2.1.2.1
  (6R)-5,10-methylene-5,6,7,8-tetrahydrofolate + glycine + H2O = (6S)-5,6,7,8-tetrahydrofolate + L-serine [RHEA:15481]
  Cofactors: pyridoxal 5'-phosphate
  Location: Cytoplasm
  Function: Catalyzes the reversible interconversion of serine and glycine with tetrahydrofolate (THF) serving as the one-carbon carrier. This reaction serves as the major source of one-carbon groups required for the biosynthesis of purines, thymidylate, methionine, and other important biomolecules. Also exhibits THF-independent aldolase activity toward beta-hydroxyamino acids, producing glycine and aldehydes, via a retro-aldol mechanism.
  Evidence for the pathway: by sequence model
